Enzyme: DDR1
Organism: Homo sapiens
Modification: phosphorylation
Protein name: Epithelial discoidin domain-containing receptor 1

Substrates and sites (the sources may list a subunit or partner of the modifying enzyme):
- CDK1: Thr161 [dbPTM; PMID 16565220, 17924679, 18220336, 18691976, 19369195, 19690332, 20360007]
- CDK2: Thr160 [HPRD, KEA, PhosphoSite, REACH, RLIMS-P, SIGNOR, Sparser, dbPTM, phosphoELM; PMID 14597612, 18452278, 18767875, 20068231, 10085115, 11113184, 11532001, 15302935, 15671017, 8393783, 8443411, 93010995, 11840777, 14551212, 19056339, 25271736, 25788262, 7880532, 8069918, 9244189, 1396589, 16325401, 17095507, 17192257, 17570665, 19690332, 20147522, 20360007, 21565702]
- DDR1: Tyr513 [HPRD, KEA, PhosphoSite, RLIMS-P, SIGNOR, phosphoELM; PMID 9659899, 24768818]; Tyr569 [PhosphoSite]; Tyr586 [PhosphoSite]